Relations of Homo sapiens MAGED4 in Comparative Toxicogenomics Database, through Pathway Commons
This database curates links between chemicals and genes. Its gene-to-gene pairs are inferred by rule, often only because both genes are linked to the same chemical, so the cited papers may not show a direct effect.

MAGED4 has its expression controlled by PPARG [PMID 16197558].
MAGED4 is affected by 17beta-estradiol [PMID 17404688, 20660070]; Bisphenol B [PMID 32387340]; bis(2-ethylhexyl) phthalate [PMID 28412506]; caffeine [PMID 35688186]; ciglitazone [PMID 16197558]; diazinon [PMID 22964155]; doxorubicin [PMID 29803840]; picene [PMID 32251684]; progesterone [PMID 17404688, 20660070]; valproic acid [PMID 29154799].